MNXR205164: reaction in the MetaNetX namespace

Reaction: Fatty-Acid-Ld-Pi-Pool (MNXM1563678) + glycerol (MNXM89612) = 1-Acylglycerol-Ld-Pi-Pool (MNXM1563684) + H2O (WATER)
Not balanced or not checked.
Compounds:
- Fatty-Acid-Ld-Pi-Pool (MNXM1563678; vmhM:HC02069), CHO2*, charge 0, SMILES [*]C(=O)O
- glycerol (MNXM89612; chebi:17754), C3H8O3, charge 0, SMILES OCC(O)CO
- 1-Acylglycerol-Ld-Pi-Pool (MNXM1563684; vmhM:HC02075), C4H7O4*, charge 0, SMILES [*]C(=O)OCC(O)CO
- H2O (WATER; mnx:WATER), H2O, charge 0, SMILES [H]O[H]

The same reaction in each source database:
- VMH HMR_0683: Water + 1-Acylglycerol-Ld-Pi-Pool => Glycerol + Fatty-Acid-Ld-Pi-Pool
